Relations of Homo sapiens POMT1 in KEGG, through Pathway Commons
These relations were computed from reaction records, so a cited paper may support only one of the underlying steps.

POMT1 catalyses a step that follows the step catalysed by GALNT4; PIGB; PIGM; PIGV; PIGX; PIGZ.
POMT1 catalyses a step that precedes the step catalysed by GALNT4; PIGB; PIGM; PIGV; PIGX; PIGZ; XYLT1; XYLT2.